Relations of Homo sapiens GALNT3 in Recon X, through Pathway Commons
The pairs below are inferred automatically from reactions and complexes. Any citations are for those, not for the pair itself.

GALNT3 catalyses a step that follows the step catalysed by SLC35A2 [PMID 8889805, 9010752, 9399569, 9562625, 9765313, 10767557 and 5 more].
GALNT3 catalyses a step that precedes the step catalysed by C1GALT1 [PMID 9765313, 10767557, 11677243, 12417297, 12507512, 12634319 and 1 more]; ENTPD4 [PMID 9556635, 9765313, 10393803, 10767557, 10858452, 12417297 and 3 more]; GCNT1 [PMID 9765313, 9915862, 10767557, 12417297, 12507512, 12634319 and 1 more]; ST6GALNAC1 [PMID 9765313, 10767557, 12417297, 12507512, 12634319, 15147861].
GALNT3 controls consumption of UDP-N-acetyl-D-galactosamine(2-) [PMID 9295285, 9394011, 9765313, 10767557, 12417297, 12464682 and 9 more].
GALNT3 controls production of Tn antigen [PMID 9765313, 10767557, 12417297, 12507512, 12634319, 15147861]; UDP(3-) [PMID 9295285, 9394011, 9765313, 10767557, 12417297, 12507512 and 4 more].